Relations of Homo sapiens N-sulfo-D-glucosamine in HumanCyc, through Pathway Commons
Pathway Commons derived these pairs by rule from the database's reactions. Any PMIDs belong to those reactions, and may not test the pair.

N-sulfo-D-glucosamine is used to produce 2-ammonio-2-deoxy-D-glucopyranose; sulfate.